PKA                                                     pathway
Protein kinase A is a target for aging and the aging heart. Linda C Enns, et al. Aging (Albany NY). 2010 Apr;2(4):238-243. PMC2881512, Figure 1

The PKA pathway. The PKA pathway is a nutrient sensing pathway. In mammals, nutrients are sensed by a G-protein (GEF) that activates an adenylyl cylase (AC). AC produces cAMP, which binds to the regulatory subunits (R) of the PKA holoenzyme, releasing the catalytic subunits (C), which are then free to enter the nucleus of the cell and activate gene transcription or to interact with other signaling proteins in the cell.

Candidate Homo sapiens genes, from OCR of the figure and alias matching: ADCY9, SLC2A4RG, PRKAR2B, ADCY7, ADCY10, ADCY4, PRKAR1A, PRKAR1B, ADCY8, PRKACB, ADCY1, ADCY6, PRKACA, PRKAR2A, PRKACG, ADCY5, ADCY2, ADCY3
